Curated chemical-gene interactions, Comparative Toxicogenomics Database
Organism: Homo sapiens

The compound results in decreased activity of protein:
- ABL1, ABL2, BLK, BMX, CSF1R, CSK, DDR2, EPHA1, EPHA2, EPHA3, EPHA4, EPHA5, EPHA7, EPHA8, EPHB1, EPHB2, EPHB3, EPHB4, ERBB4, FGFR1, FGFR2, FGFR3, FGFR4, FGR, FLT1, FLT3, FLT4, FRK, FYN, HCK, JAK1, JAK2, JAK3, KDR, KIT, LCK, LYN, NTRK1, NTRK2, NTRK3, PDGFRA, PDGFRB, PTK2B, PTK6, RET, SRC, TEK, TYK2, YES1 (PMID 19878872)
- UGT1A1, UGT1A7, UGT1A9 (PMID 37597759)

The compound analog results in decreased activity of protein:
- ABL1, BRAF, CSF1R, EPHA2, EPHA3, EPHA7, FGFR1, FGFR2, FGFR3, FGFR4, FLT1, FLT3, FLT4, KDR, PDGFRA, PDGFRB, RET, SRC, TEK (PMID 21561767)

The compound results in decreased activity of protein mutant form:
- ABL1, EGFR, FGFR1, FGFR2, KIT, PDGFRA, RET (PMID 19878872)
- FLT3 (PMID 22409268)

The compound results in decreased phosphorylation of protein:
- ABL1, CRKL (PMID 25304212)
- MAPK1, MAPK3 (PMID 22409268)
- AKT1 (PMID 25053825)
- STAT5A (PMID 22875613)

The compound results in decreased phosphorylation of protein mutant form:
- FGFR1, FLT3, KIT, PDGFRA (PMID 21482694)
- ABL1, BCR (PMID 19878872)

The compound results in decreased expression of protein:
- BCL2, CDK4, CDK6, MYC (PMID 25053825)
- MCL1 (PMID 22409268)

The compound results in increased cleavage of protein:
- CASP3 (PMID 29341879)
- LMNA (PMID 22875613)
- PARP1 (PMID 21482694)

The compound analog results in decreased activity of protein mutant form:
- ABL1, BRAF (PMID 21561767)

The compound results in increased expression of protein:
- BCL2L11, CDKN1A (PMID 25053825)

The compound results in increased secretion of protein:
- GPT (PMID 29655783)
- TNNI3 (PMID 25304212)

The compound results in increased lipidation of protein:
- MAP1LC3A (PMID 29341879)

Interactions in context:
- the compound inhibits the reaction [ABL1 protein mutant form results in increased phosphorylation of ABL1 protein mutant form] (PMID 19878872)
- the compound inhibits the reaction [ABL1 protein mutant form results in increased phosphorylation of CRKL protein] (PMID 19878872)
- the compound inhibits the reaction [ABL1 protein results in increased phosphorylation of ABL1 protein] (PMID 19878872)
- (+)-JQ1 compound promotes the reaction [the compound results in decreased phosphorylation of AKT1 protein] (PMID 25053825)
- the compound promotes the reaction [(+)-JQ1 compound results in decreased phosphorylation of AKT1 protein] (PMID 25053825)
- (+)-JQ1 compound promotes the reaction [the compound results in decreased expression of BCL2 protein] (PMID 25053825)
- the compound promotes the reaction [(+)-JQ1 compound results in decreased expression of BCL2 protein] (PMID 25053825)
- (+)-JQ1 compound promotes the reaction [the compound results in increased expression of BCL2L11 protein] (PMID 25053825)
- the compound promotes the reaction [(+)-JQ1 compound results in increased expression of BCL2L11 protein] (PMID 25053825)
- (+)-JQ1 compound promotes the reaction [the compound results in decreased expression of CDK4 protein] (PMID 25053825)
- the compound promotes the reaction [(+)-JQ1 compound results in decreased expression of CDK4 protein] (PMID 25053825)
- (+)-JQ1 compound promotes the reaction [the compound results in decreased expression of CDK6 protein] (PMID 25053825)
- the compound promotes the reaction [(+)-JQ1 compound results in decreased expression of CDK6 protein] (PMID 25053825)
- (+)-JQ1 compound promotes the reaction [the compound results in increased expression of CDKN1A protein] (PMID 25053825)
- the compound promotes the reaction [(+)-JQ1 compound results in increased expression of CDKN1A protein] (PMID 25053825)
- the compound inhibits the reaction [FLT3 protein mutant form results in increased phosphorylation of FLT3 protein mutant form] (PMID 22409268)
- (+)-JQ1 compound promotes the reaction [the compound results in decreased phosphorylation of MAPK1 protein] (PMID 25053825)
- the compound promotes the reaction [(+)-JQ1 compound results in decreased phosphorylation of MAPK1 protein] (PMID 25053825)
- (+)-JQ1 compound promotes the reaction [the compound results in decreased phosphorylation of MAPK3 protein] (PMID 25053825)
- the compound promotes the reaction [(+)-JQ1 compound results in decreased phosphorylation of MAPK3 protein] (PMID 25053825)
- (+)-JQ1 compound promotes the reaction [the compound results in decreased expression of MYC protein] (PMID 25053825)
- the compound promotes the reaction [(+)-JQ1 compound results in decreased expression of MYC protein] (PMID 25053825)
- (+)-JQ1 compound promotes the reaction [the compound results in increased cleavage of PARP1 protein] (PMID 25053825)
- the compound promotes the reaction [(+)-JQ1 compound results in increased cleavage of PARP1 protein] (PMID 25053825)
- the compound promotes the reaction [(+)-JQ1 compound results in decreased phosphorylation of STAT5A protein] (PMID 25053825)
- the compound promotes the reaction [(+)-JQ1 compound results in decreased phosphorylation of STAT5B protein] (PMID 25053825)

Effects on cell and tissue processes:
- the compound results in decreased actin cytoskeleton organization, in Myocytes, Cardiac, Stem Cells, Cells, Cultured (PMID 25304212)
- the compound results in increased activation of cysteine-type endopeptidase activity involved in apoptotic process, in Hepatocytes, Cells, Cultured (PMID 29655783)
- BRD4 mutant form promotes the reaction [the compound results in increased apoptotic process], in Blood, Cell Line, Tumor (PMID 25053825)
- GSK1210151A promotes the reaction [the compound results in increased apoptotic process], in Blood, Cell Line, Tumor (PMID 25053825)
- (+)-JQ1 compound promotes the reaction [the compound results in increased apoptotic process], in Blood, Cell Line, Tumor (PMID 25053825)
- the compound promotes the reaction [GSK1210151A results in increased apoptotic process], in Blood, Cell Line, Tumor (PMID 25053825)
- the compound promotes the reaction [(+)-JQ1 compound results in increased apoptotic process], in Blood, Cell Line, Tumor (PMID 25053825)
- the compound results in increased apoptotic process, in Blood, Cell Line, Tumor (PMID 25053825)
- the compound results in decreased ATP biosynthetic process, in Hepatocytes, Cells, Cultured (PMID 29655783)
- the compound results in increased autophagosome-lysosome fusion, in Hep G2 Cells (PMID 29341879)
- the compound results in decreased cardiac muscle cell contraction, in Myocytes, Cardiac, Stem Cells, Cells, Cultured (PMID 25304212)
- the compound promotes the reaction [(+)-JQ1 compound results in increased cell death], in Blood, Stem Cells, Tumor Cells, Cultured (PMID 25053825)
- the compound results in increased cell death, in Blood, Stem Cells, Tumor Cells, Cultured (PMID 25053825)
- ON 01910 promotes the reaction [the compound results in decreased cell population proliferation], in Blood, Tumor Cells, Cultured (PMID 26008977)
- the compound results in decreased cell population proliferation, in Blood, Tumor Cells, Cultured (PMID 26008977)
- the compound results in decreased mitochondrial electron transport, NADH to ubiquinone, in Hep G2 Cells, Mitochondria (PMID 29341879)
- the compound results in decreased mitochondrial electron transport, succinate to ubiquinone, in Hep G2 Cells, Mitochondria (PMID 29341879)
- the compound results in increased mitochondrial fragmentation involved in apoptotic process, in Hep G2 Cells, Mitochondria (PMID 29341879)
- the compound results in increased negative regulation of ATP biosynthetic process, in Hep G2 Cells (PMID 29341879)
- the compound results in increased positive regulation of cell death, in Myocytes, Cardiac, Stem Cells, Cells, Cultured (PMID 25304212)
- the compound results in increased positive regulation of cytolysis, in Hep G2 Cells (PMID 29341879)
- the compound results in increased positive regulation of lipid biosynthetic process, in Myocytes, Cardiac, Stem Cells, Cells, Cultured (PMID 25304212)
- the compound results in decreased positive regulation of mitochondrial membrane potential, in Hep G2 Cells, Mitochondria (PMID 29341879)
- the compound results in increased positive regulation of mitophagy, in Hep G2 Cells (PMID 29341879)
- the compound results in increased positive regulation of organelle assembly, in Hep G2 Cells, Lysosomes (PMID 29341879)
- the compound results in increased positive regulation of reactive oxygen species biosynthetic process, in Myocytes, Cardiac, Stem Cells, Cells, Cultured, Mitochondria (PMID 25304212)
- the compound results in increased positive regulation of release of cytochrome c from mitochondria, in Hep G2 Cells, Mitochondria (PMID 29341879)
- the compound results in increased positive regulation of superoxide anion generation, in Hep G2 Cells (PMID 29341879)
- the compound affects regulation of ERK1 and ERK2 cascade, in Myocytes, Cardiac, Stem Cells, Cells, Cultured (PMID 25304212)
- the compound affects regulation of protein kinase B signaling, in Myocytes, Cardiac, Stem Cells, Cells, Cultured (PMID 25304212)
- [Lycopene affects xenobiotic metabolic process] which results in decreased metabolism of the compound, in Microsomes, Liver (PMID 39396719)

Compound: ponatinib (MeSH C545373)
